Cabp4 (MGI:MGI:1920910)
GO-CAM causal activity model. Organism: Mus musculus.

Annotated activities:
- Cabp4 acts causally upstream of or within phototransduction [PMID 16249514]
- Cabp4 acts causally upstream of or within photoreceptor cell morphogenesis [PMID 16249514]
- Cabp4 acts causally upstream of or within retinal cone cell development [PMID 16249514]
- Cabp4 acts causally upstream of or within retinal bipolar neuron differentiation [PMID 16249514]
Other statements:
- Cabp4 (located in cytosol) [GO_REF:0000008]